Biosynthetic pathway of physiological and engineered sialic acid precursors
Biochemical Engineering of Cell Surface Sialic Acids Stimulates Axonal Growth. Bettina Büttner, et al. J Neurosci. 2002 Oct 15;22(20):8869-8875. PMC6757709, SF1

Automatic matches of the figure's words to Homo sapiens gene names (unchecked): ADCY3, ADCY5, ADCY6, ADCY2, ADCY4, ADCY7, ADCY8, ADCY9, ADCY1, ADCY10, MATN1, PAEP
